S-adenosylmethioninamine biosynthesis in Alcanivorax borkumensis (strain ATCC 700651 / DSM 11573 / NCIMB 13689 / SK2)

Class: Amine and polyamine biosynthesis

Sub-pathway: S-adenosylmethioninamine from S-adenosyl-L-methionine
Step 1 of 1: S-adenosylmethionine decarboxylase proenzyme, gene speD (ABO_2021), UniProt Q0VMX9, EC 4.1.1.50
  S-adenosyl-L-methionine + H(+) = S-adenosyl 3-(methylsulfanyl)propylamine + CO2 [RHEA:15981]
  Cofactors: pyruvate
  Evidence for the pathway: by sequence model
